RHEA:87459: telithromycin + GTP = telithromycin 2'-O-phosphate + GDP + H(+)

Left side:
- telithromycin [telithromycin(1+)]: CHEBI:747778; formula C43H66N5O10, charge 1
- GTP [GTP(4−)]: CHEBI:37565; formula C10H12N5O14P3, charge -4; SMILES Nc1nc2c(ncn2[C@@H]2O[C@H](COP(=O)([O-])OP(=O)([O-])OP(=O)([O-])[O-])[C@@H](O)[C@H]2O)c(=O)[nH]1
Right side:
- telithromycin 2'-O-phosphate [telithromycin 2'-O-phosphate(1-)]: CHEBI:747779; formula C43H65N5O13P, charge -1
- GDP [GDP(3−)]: CHEBI:58189; formula C10H12N5O11P2, charge -3; SMILES Nc1nc2c(ncn2[C@@H]2O[C@H](COP(=O)([O-])OP(=O)([O-])[O-])[C@@H](O)[C@H]2O)c(=O)[nH]1
- H(+) [hydron]: CHEBI:15378; formula H, charge 1; SMILES [H+]
Status: approved, chemically balanced.

Enzymes curated in Swiss-Prot (4 proteins, 4 organisms):
- Bacillus subtilis (strain 168): mphK, Macrolide 2'-phosphotransferase XI protein MphK (P42242; experimental; PMID:29317655)
- Paenibacillus sp. (strain LC231): mphI, Macrolide 2'-phosphotransferase IX protein MphI (C0HMN2; experimental; PMID:27929110, PMID:29317655)
- Brevibacillus brevis (strain ATCC 35690 / Vm4): mphJ, Macrolide 2'-phosphotransferase X protein MphJ (A0A291R8R8; curator inference; PMID:29259290)
- Escherichia coli O83:H1 (strain NRG 857C / AIEC): mphB, Macrolide 2'-phosphotransferase II protein MphB (A0A0H3EUF3; curator inference; PMID:29317655)

Literature: PMID:20231391, PMID:29317655
